Compound: 3,5-Dihydroxy-phenylglycine
KEGG compound C12026
Also called: L-3,5-Dihydroxyphenylglycine; (S)-3,5-Dihydroxyphenylglycine

## Properties
* Formula: C8H9NO4
* Exact mass: 183.0532
* Mol weight: 183.16

## Reactions
* 3,5-Dihydroxy-phenylglycine + 2-Oxoglutarate <=> 3,5-Dihydroxyphenylglyoxylate + L-Glutamate (R06634, EC 2.6.1.103)

## Pathways
* Biosynthesis of vancomycin group antibiotics (map01055)
* Biosynthesis of secondary metabolites (map01110)

## Cross-references
* CAS: 146255-66-5
* PubChem: 14183
* PDB-CCD: 3FG[PDBj]
* NIKKAJI: J516.528H
